Organism: Homo sapiens
Category: Metabolic

Description:
Phosphatidylcholines (PC) are a class of phospholipids that incorporate a phosphocholine headgroup into a diacylglycerol backbone. They are the most abundant phospholipid in eukaryotic cell membranes and has both structural and signalling roles. In eukaryotes, there exist two phosphatidylcholine biosynthesis pathways: the Kennedy pathway and the methylation pathway. The Kennedy pathway begins with the direct phosphorylation of free choline into phosphocholine followed by conversion into CDP-choline and subsequently phosphatidylcholine. It is the major synthesis route in animals. The methylation pathway involves the 3 successive methylations of phosphatidylethanolamine to form phosphatidylcholine. The first reaction of the Kennedy pathway involves the cytosol-localized enzyme choline/ethanolamine kinase catalyzing the conversion of choline into phosphocholine. Second, choline-phosphate cytidylyltransferase, localized to the endoplasmic reticulum membrane, catalyzes the conversion of phosphocholine to CDP-choline. Last, choline/ethanolaminephosphotransferase catalyzes phosphatidylcholine biosynthesis from CDP-choline. It requires either magnesium or manganese ions as cofactors. A parallel Kennedy pathway forms phosphatidylethanolamine from ethanolamine - the only difference being a different enzyme, ethanolamine-phosphate cytidylyltransferase, catalyzing the second step. Phosphatidylethanolamine is also synthesized from phosphatidylserine in the mitochondrial membrane by phosphatidylserine decarboxylase. Phosphatidylethanolamine funnels into the methylation pathway in which phosphatidylethanolamine N-methyltransferase (PEMT) then catalyzes three sequential N-methylation steps to convert phosphatidylethanolamine to phosphatidylcholine. PEMT uses S-adenosyl-L-methionine as a methyl donor.

Proteins:
Phosphatidylethanolamine N-methyltransferase (PEMT, Q9UBM1); Phosphatidylserine decarboxylase proenzyme (PISD, Q9UG56); Ethanolamine-phosphate cytidylyltransferase (PCYT2, Q99447); Choline/ethanolaminephosphotransferase 1 (CEPT1, Q9Y6K0); Choline kinase alpha (CHKA, P35790); Choline-phosphate cytidylyltransferase A (PCYT1A, P49585)

Metabolites:
Adenosine diphosphate; Adenosine triphosphate; CDP-Choline; CDP-Ethanolamine; Carbon dioxide; Choline; Cytidine monophosphate; Cytidine triphosphate; DG(11M5/9D5/0:0); Ethanolamine; Hydrogen Ion; O-Phosphoethanolamine; PC(11M5/9D5); PE(11M5/9D5); PE-NMe(11M5/9D5); PE-NMe2(11M5/9D5); PS(11M5/9D5); Phosphorylcholine; Pyrophosphate; S-Adenosylhomocysteine; S-Adenosylmethionine

Reactions and transport:
1. Ethanolamine + Adenosine triphosphate => Adenosine diphosphate + Hydrogen Ion + O-Phosphoethanolamine; enzyme: Choline kinase alpha (CHKA); EC 2.7.1.82
2. Cytidine triphosphate + O-Phosphoethanolamine => CDP-Ethanolamine + Pyrophosphate; enzyme: Ethanolamine-phosphate cytidylyltransferase (PCYT2); EC 2.7.7.14
3. DG(11M5/9D5/0:0) + CDP-Ethanolamine => Cytidine monophosphate + PE(11M5/9D5); enzyme: Choline/ethanolaminephosphotransferase 1 (CEPT1)
4. PE(11M5/9D5) + S-Adenosylmethionine => S-Adenosylhomocysteine + PE-NMe(11M5/9D5); enzyme: Phosphatidylethanolamine N-methyltransferase (PEMT)
5. PE-NMe(11M5/9D5) + S-Adenosylmethionine => S-Adenosylhomocysteine + PE-NMe2(11M5/9D5); enzyme: Phosphatidylethanolamine N-methyltransferase (PEMT); EC 2.1.1.71
6. S-Adenosylmethionine + PE-NMe2(11M5/9D5) => S-Adenosylhomocysteine + PC(11M5/9D5); enzyme: Phosphatidylethanolamine N-methyltransferase (PEMT); EC 2.1.1.71
7. Choline + Adenosine triphosphate => Adenosine diphosphate + Phosphorylcholine; enzyme: Choline kinase alpha (CHKA)
8. Cytidine triphosphate + Phosphorylcholine => CDP-Choline + Pyrophosphate; enzyme: Choline-phosphate cytidylyltransferase A (PCYT1A); EC 2.7.7.15
9. DG(11M5/9D5/0:0) + CDP-Choline => Cytidine monophosphate + PC(11M5/9D5) + Hydrogen Ion; enzyme: Choline/ethanolaminephosphotransferase 1 (CEPT1)
10. PS(11M5/9D5) => PE(11M5/9D5) + Carbon dioxide; enzyme: Phosphatidylserine decarboxylase proenzyme (PISD)

References:
PMID 19915674, PMID 22791820, PMID 10893425, PMID 24387990, PMID 24387991, PMID 7918629, PMID 9083101, PMID 14702039

Pathway: Phosphatidylcholine Biosynthesis PC(11M5/9D5) (SMP0030299, PW031181)